Curated chemical-gene interactions, Comparative Toxicogenomics Database
Organism: Mytilus galloprovincialis

The compound results in increased expression of mRNA:
- RPL14, RPL17, RPL24, RPL31, RPS14, RPS24, RPS28, RPS3A (PMID 24468838)

The compound results in decreased expression of mRNA:
- RPL23A (PMID 24468838)

Effects on cell and tissue processes:
- the compound results in increased lipid oxidation, in Digestive System (PMID 24468838)
- the compound results in decreased lysosomal membrane organization, in Digestive System (PMID 24468838)

Compound: Nickel (MeSH D009532)
